Reaction: a 5-methyltetrahydrofolate + 3-(methylsulfanyl)propanoate = a tetrahydrofolate + S,S-dimethyl-beta-propiothetin
Not balanced or not checked.
Compounds:
- a 5-methyltetrahydrofolate (MNXM1101162; metacycM:5-METHYL-THF-GLU-N), C20H23N7O5*, charge -1, SMILES [*]C(=O)CC[C@H](NC(=O)C1=CC=C(NC[C@H]2CNC3=C(C(=O)NC(N)=N3)N2C)C=C1)C(=O)[O-]
- 3-(methylsulfanyl)propanoate (MNXM727957; chebi:49016), C4H7O2S, charge -1, SMILES CSCCC(=O)[O-]
- a tetrahydrofolate (MNXM13027; metacycM:THF-GLU-N), C19H21N7O5*, charge -1, SMILES [*]C(=O)CC[C@H](NC(=O)C1=CC=C(NC[C@H]2CNC3=C(N2)C(=O)NC(N)=N3)C=C1)C(=O)[O-]
- S,S-dimethyl-beta-propiothetin (MNXM2864; chebi:16457), C5H10O2S, charge 0, SMILES C[S+](C)CCC(=O)[O-]

The same reaction in each source database:
- MetaCyc: 3-(methylsulfanyl)propanoate + a 5-methyltetrahydrofolate + H+ <= dimethylsulfoniopropanoate + a tetrahydrofolate
- ModelSEED: H+ + 3-Methylthiopropionate + 5-METHYL-THF-GLU-N = DMSP + THF-GLU-N

Names: dimethylsulfoniopropionate demethylase
EC numbers: 2.1.1.269 (dimethylsulfoniopropionate demethylase)
Source identifiers: MetaCyc RXN-9736, ModelSEED rxn47120
MetaNetX MNXR122958
